Relations of Homo sapiens SLC9A2 in Comparative Toxicogenomics Database, through Pathway Commons
Gene-to-gene relations here were derived automatically, often by joining two papers through a shared chemical. They need not mean that one gene acts on the other.

SLC9A2 has its expression controlled by CDX2 [PMID 18845559].
SLC9A2 has its state changed by OGA.
SLC9A2 is affected by 17beta-estradiol [PMID 23019147, 23509787]; 4,4'-sulfonyldiphenol [PMID 31601247]; 5-aza-2'-deoxycytidine [PMID 18845559]; Aflatoxin B2 alpha [PMID 30157460]; N(alpha)-methyl-L-tryptophan [PMID 31054353]; N-Nitrosopyrrolidine [PMID 32234424]; S-(1,2-dichlorovinyl)-L-cysteine [PMID 35811015]; aflatoxin B1 [PMID 30157460]; benzo[a]pyrene [PMID 27901495, 30157460]; benzo[e]pyrene [PMID 30157460]; cocaine [PMID 18000554]; enzyme inhibitor [PMID 23301498]; ethylparaben [PMID 37690743]; lipopolysaccharide [PMID 35811015]; methapyrilene [PMID 30157460]; valproic acid [PMID 29154799].